Pentose and glucuronate interconversion in Yersinia enterocolitica serotype O:8 / biotype 1B (strain NCTC 13174 / 8081)

Class: Carbohydrate metabolism

Member: Altronate oxidoreductase, gene uxaB (YE3707), UniProt A1JR24, EC 1.1.1.58
  D-altronate + NAD(+) = keto-D-tagaturonate + NADH + H(+) [RHEA:17813]
  Evidence for the pathway: by sequence model
Member: Uronate isomerase, gene uxaC (YE3708), UniProt A1JR25, EC 5.3.1.12
  D-glucuronate = D-fructuronate [RHEA:13049]
  aldehydo-D-galacturonate = keto-D-tagaturonate [RHEA:27702]
  Evidence for the pathway: by sequence model
Member: Mannonate dehydratase, gene uxuA (YE1440), UniProt A1JLS2, EC 4.2.1.8
  D-mannonate = 2-dehydro-3-deoxy-D-gluconate + H2O [RHEA:20097]
  Cofactors: Fe(2+), Mn(2+)
  Evidence for the pathway: by sequence model
